Organism: Homo sapiens
Source: CORUM
Cell line: COS-7 cells
Purification: fluorescent resonance energy transfer
Reference: PMID 20826542

Subunits (2):
- GRM3 (glutamate metabotropic receptor 3): Metabotropic glutamate receptor 3; 1 copies
- GRM8 (glutamate metabotropic receptor 8): Metabotropic glutamate receptor 8; 1 copies

Complex: GRM3-GRM8 complex
Synonyms: mGluR3-mGluR8 complex
Functions: G protein-coupled receptor signaling pathway; G protein-coupled glutamate receptor signaling pathway; glutamate receptor activity
